A lipid-related gene of Macaca mulatta (LIPID MAPS Proteome Database).

Domains: Putative sodium bile acid cotransporter

Name of this entry: Slc10a7, solute carrier family 10, member 7 (Macaca mulatta).